Type: protein
Organism: Pongo abelii

Curated causal relations that act on it:
NFE2L2 (Nuclear factor erythroid 2-related factor 2) increases the expression of [this protein] ([this protein], Pongo abelii) by transcriptional regulation.
  Evidence (PMID 39534872; Homo sapiens): NFE2L2 is stabilized and translocates to the nucleus, where it dimerizes with sMAF proteins. This complex binds to AREs to mediate the transcription of genes involved in iron metabolism, GSH metabolism, and ROS detoxification.NFE2L2-mediated upregulation of [this protein] is implicated in promoting resistance to ferroptosis inducers, such as erastin and sorafenib, in HCC cells

Regulated entity: NQO1
Identifier: Q5RD31
Protein name: NAD(P)H dehydrogenase [quinone] 1